WNT3
Organism: Homo sapiens
Protein name: Proto-oncogene Wnt-3

Receptors in cell-cell communication lists:
FZD1 (Frizzled-1): listed by Baccin 2019 (via LIANA), CellCall (via LIANA), CellPhoneDB (via LIANA), CellTalkDB, ConnectomeDB2025, EMBRACE (via LIANA), Kirouac 2010 (via LIANA), LRdb, NicheNet v1, NicheNet v2, OmniPath ligrecextra, Qiao 2014, Ramilowski 2015, connectomeDB2020, iTALK; secreted ligand; literature supported; predicted; stimulation; PMID 10557084, 28733458
FZD7 (Frizzled-7): listed by Baccin 2019 (via LIANA), CellCall (via LIANA), CellPhoneDB (via LIANA), CellTalkDB, ConnectomeDB2025, EMBRACE (via LIANA), LRdb, NicheNet v1, NicheNet v2, OmniPath ligrecextra, Pavlicev 2017, Qiao 2014, Ramilowski 2015, connectomeDB2020, iTALK; secreted ligand; literature supported; predicted; stimulation; PMID 18313787, 25892522, 28733458, 24032637, 21314951
RYK (Inactive tyrosine-protein kinase RYK): listed by Baccin 2019 (via LIANA), CellTalkDB, Cellinker (via LIANA), ConnectomeDB2025, EMBRACE (via LIANA), LIANA consensus, LRdb, NicheNet v1, NicheNet v2, OmniPath ligrecextra, Ramilowski 2015, connectomeDB2020, iTALK; secreted ligand; inferred from the human pair; literature supported; stimulation; PMID 15454084, 16280981
FZD8 (Frizzled-8): listed by Baccin 2019 (via LIANA), CellCall (via LIANA), CellTalkDB, ConnectomeDB2025, EMBRACE (via LIANA), LRdb, NicheNet v1, NicheNet v2, OmniPath ligrecextra, Ramilowski 2015, connectomeDB2020, iTALK; secreted ligand; inferred from the human pair; literature supported; stimulation; PMID 18528331, 15454084
LRP6 (Low-density lipoprotein receptor-related protein 6): listed by Baccin 2019 (via LIANA), CellCall (via LIANA), CellTalkDB, ConnectomeDB2025, EMBRACE (via LIANA), LRdb, NicheNet v1, NicheNet v2, OmniPath ligrecextra, Ramilowski 2015, connectomeDB2020, iTALK; secreted ligand; literature supported; stimulation; PMID 18528331, 20713706, 33545636, 15578921
FZD5 (Frizzled-5): listed by CellCall (via LIANA), CellTalkDB, ConnectomeDB2025, EMBRACE (via LIANA), LRdb, NicheNet v1, OmniPath ligrecextra, Ramilowski 2015, iTALK; putative; predicted; stimulation; PMID 32196115, 28733458
FZD1+LRP6: listed by CellCall (via LIANA), CellChatDB (via LIANA), CellChatDB v2, Cellinker (via LIANA), ICELLNET v2, LIANA consensus, OmniPath ligrecextra; WNT signalling; secreted signaling; KEGG: hsa04310; Wnt pathway; PMID 23209147, 28733458, 10557084
FZD10+LRP6: listed by CellCall (via LIANA), CellChatDB (via LIANA), CellChatDB v2, Cellinker (via LIANA), ICELLNET v2, LIANA consensus, OmniPath ligrecextra; WNT signalling; secreted signaling; KEGG: hsa04310; Wnt pathway; PMID 23209147, 28733458
FZD2+LRP6: listed by CellCall (via LIANA), CellChatDB (via LIANA), CellChatDB v2, Cellinker (via LIANA), ICELLNET v2, LIANA consensus, OmniPath ligrecextra; WNT signalling; secreted signaling; KEGG: hsa04310; Wnt pathway; PMID 23209147, 28733458
FZD4+LRP6: listed by CellCall (via LIANA), CellChatDB (via LIANA), CellChatDB v2, Cellinker (via LIANA), ICELLNET v2, LIANA consensus, OmniPath ligrecextra; WNT signalling; secreted signaling; KEGG: hsa04310; Wnt pathway; PMID 23209147, 28733458
FZD5+LRP6: listed by CellCall (via LIANA), CellChatDB (via LIANA), CellChatDB v2, Cellinker (via LIANA), ICELLNET v2, LIANA consensus, OmniPath ligrecextra; WNT signalling; secreted signaling; KEGG: hsa04310; Wnt pathway; PMID 23209147, 28733458
FZD7+LRP6: listed by CellCall (via LIANA), CellChatDB (via LIANA), CellChatDB v2, Cellinker (via LIANA), ICELLNET v2, LIANA consensus, OmniPath ligrecextra; WNT signalling; secreted signaling; KEGG: hsa04310; Wnt pathway; PMID 23209147, 24032637, 35303793
FZD8+LRP6: listed by CellCall (via LIANA), CellChatDB (via LIANA), CellChatDB v2, Cellinker (via LIANA), ICELLNET v2, LIANA consensus, OmniPath ligrecextra; WNT signalling; secreted signaling; KEGG: hsa04310; Wnt pathway; PMID 23209147, 28733458, 18528331, 15454084
FZD1+LRP5: listed by CellCall (via LIANA), CellChatDB (via LIANA), CellChatDB v2, ICELLNET v2, LIANA consensus, OmniPath ligrecextra; WNT signalling; secreted signaling; KEGG: hsa04310; Wnt pathway; PMID 23209147, 28733458
FZD10+LRP5: listed by CellCall (via LIANA), CellChatDB (via LIANA), CellChatDB v2, ICELLNET v2, LIANA consensus, OmniPath ligrecextra; WNT signalling; secreted signaling; KEGG: hsa04310; Wnt pathway; PMID 23209147, 28733458
FZD2+LRP5: listed by CellCall (via LIANA), CellChatDB (via LIANA), CellChatDB v2, ICELLNET v2, LIANA consensus, OmniPath ligrecextra; WNT signalling; secreted signaling; KEGG: hsa04310; Wnt pathway; PMID 23209147, 28733458
FZD3+LRP6: listed by CellCall (via LIANA), CellChatDB (via LIANA), CellChatDB v2, Cellinker (via LIANA), LIANA consensus, OmniPath ligrecextra; WNT signalling; secreted signaling; KEGG: hsa04310; PMID 23209147
FZD4+LRP5: listed by CellCall (via LIANA), CellChatDB (via LIANA), CellChatDB v2, ICELLNET v2, LIANA consensus, OmniPath ligrecextra; WNT signalling; secreted signaling; KEGG: hsa04310; Wnt pathway; PMID 23209147, 28733458
FZD5+LRP5: listed by CellCall (via LIANA), CellChatDB (via LIANA), CellChatDB v2, ICELLNET v2, LIANA consensus, OmniPath ligrecextra; WNT signalling; secreted signaling; KEGG: hsa04310; Wnt pathway; PMID 23209147, 28733458
FZD6+LRP6: listed by CellCall (via LIANA), CellChatDB (via LIANA), CellChatDB v2, Cellinker (via LIANA), LIANA consensus, OmniPath ligrecextra; WNT signalling; secreted signaling; KEGG: hsa04310; PMID 23209147
FZD7+LRP5: listed by CellCall (via LIANA), CellChatDB (via LIANA), CellChatDB v2, ICELLNET v2, LIANA consensus, OmniPath ligrecextra; WNT signalling; secreted signaling; KEGG: hsa04310; Wnt pathway; PMID 23209147, 24032637, 35303793
FZD8+LRP5: listed by CellCall (via LIANA), CellChatDB (via LIANA), CellChatDB v2, ICELLNET v2, LIANA consensus, OmniPath ligrecextra; WNT signalling; secreted signaling; KEGG: hsa04310; Wnt pathway; PMID 23209147, 28733458
FZD9+LRP5: listed by CellCall (via LIANA), CellChatDB (via LIANA), CellChatDB v2, Cellinker (via LIANA), LIANA consensus, OmniPath ligrecextra; WNT signalling; secreted signaling; KEGG: hsa04310; PMID 23209147
FZD9+LRP6: listed by CellCall (via LIANA), CellChatDB (via LIANA), CellChatDB v2, Cellinker (via LIANA), LIANA consensus, OmniPath ligrecextra; WNT signalling; secreted signaling; KEGG: hsa04310; PMID 23209147
ROR2 (Tyrosine-protein kinase transmembrane receptor ROR2): listed by CellTalkDB, ConnectomeDB2025, ICELLNET v2, LIANA consensus, NicheNet v1, NicheNet v2; Wnt pathway; predicted; PMID 15388793
FZD3+LRP5: listed by CellCall (via LIANA), CellChatDB (via LIANA), CellChatDB v2, LIANA consensus, OmniPath ligrecextra; WNT signalling; secreted signaling; KEGG: hsa04310; PMID 23209147
FZD6+LRP5: listed by CellCall (via LIANA), CellChatDB (via LIANA), CellChatDB v2, LIANA consensus, OmniPath ligrecextra; WNT signalling; secreted signaling; KEGG: hsa04310; PMID 23209147
FZD4 (Frizzled-4): listed by ConnectomeDB2025, NicheNet v1, Qiao 2014; predicted; PMID 28733458
FRZB (Secreted frizzled-related protein 3): listed by CellPhoneDB v5, NicheNet v1; Signaling by WNT inhibition; ligand-ligand; inhibitory; predicted; PMID 12775774
FZD2 (Frizzled-2): listed by ConnectomeDB2025, NicheNet v1; predicted; PMID 28733458
FZD3 (Frizzled-3): listed by NicheNet v1, Pavlicev 2017; predicted
SFRP1 (Secreted frizzled-related protein 1): listed by CellPhoneDB v5, NicheNet v1; Signaling by WNT inhibition; ligand-ligand; inhibitory; predicted; PMID 12775774
SFRP4 (Secreted frizzled-related protein 4): listed by CellPhoneDB v5, NicheNet v1; Signaling by WNT inhibition; ligand-ligand; inhibitory; predicted; PMID 12775774
CDH2 (Cadherin-2): listed by NicheNet v1; predicted
CER1 (Cerberus): listed by CellPhoneDB v5; Signaling by WNT inhibition; ligand-ligand; inhibitory; PMID 10067895
DLG1 (MAGUK scaffold protein DLG1): listed by NicheNet v1; predicted
DLG4 (MAGUK scaffold protein DLG4): listed by NicheNet v1; predicted
FZD10 (Frizzled-10): listed by ConnectomeDB2025; PMID 28733458
FZD8+RYK: listed by OmniPath ligrecextra
LRP1 (Prolow-density lipoprotein receptor-related protein 1): listed by NicheNet v1; predicted
LRP5 (Low-density lipoprotein receptor-related protein 5): listed by ConnectomeDB2025; inferred from the human pair; PMID 33236989
LRP5+FZD1: listed by CellPhoneDB v5; Signaling by WNT; ligand-receptor; PMID 24532711
LRP5+FZD10: listed by CellPhoneDB v5; Signaling by WNT; ligand-receptor; PMID 24532711
LRP5+FZD2: listed by CellPhoneDB v5; Signaling by WNT; ligand-receptor; PMID 24532711
LRP5+FZD3: listed by CellPhoneDB v5; Signaling by WNT; ligand-receptor; PMID 24532711
LRP5+FZD4: listed by CellPhoneDB v5; Signaling by WNT; ligand-receptor; PMID 24532711
LRP5+FZD5: listed by CellPhoneDB v5; Signaling by WNT; ligand-receptor; PMID 24532711
LRP5+FZD6: listed by CellPhoneDB v5; Signaling by WNT; ligand-receptor; PMID 24532711
LRP5+FZD7: listed by CellPhoneDB v5; Signaling by WNT; ligand-receptor; PMID 24532711
LRP5+FZD8: listed by CellPhoneDB v5; Signaling by WNT; ligand-receptor; PMID 24532711
LRP5+FZD9: listed by CellPhoneDB v5; Signaling by WNT; ligand-receptor; PMID 24532711
LRP6+FZD1: listed by CellPhoneDB v5; Signaling by WNT; ligand-receptor; PMID 24532711
LRP6+FZD10: listed by CellPhoneDB v5; Signaling by WNT; ligand-receptor; PMID 24532711
LRP6+FZD2: listed by CellPhoneDB v5; Signaling by WNT; ligand-receptor; PMID 24532711
LRP6+FZD3: listed by CellPhoneDB v5; Signaling by WNT; ligand-receptor; PMID 24532711
LRP6+FZD4: listed by CellPhoneDB v5; Signaling by WNT; ligand-receptor; PMID 24532711
LRP6+FZD5: listed by CellPhoneDB v5; Signaling by WNT; ligand-receptor; PMID 24532711
LRP6+FZD6: listed by CellPhoneDB v5; Signaling by WNT; ligand-receptor; PMID 24532711
LRP6+FZD7: listed by CellPhoneDB v5; Signaling by WNT; ligand-receptor; PMID 24532711
LRP6+FZD8: listed by CellPhoneDB v5; Signaling by WNT; ligand-receptor; PMID 24532711
LRP6+FZD9: listed by CellPhoneDB v5; Signaling by WNT; ligand-receptor; PMID 24532711
PTPRO (Receptor-type tyrosine-protein phosphatase O): listed by NicheNet v1; predicted
ROR1 (Inactive tyrosine-protein kinase transmembrane receptor ROR1): listed by NicheNet v1; predicted
RYK+FZD8: listed by CellPhoneDB v5; Signaling by WNT; ligand-receptor; PMID 16116452
SFRP2 (Secreted frizzled-related protein 2): listed by CellPhoneDB v5; Signaling by WNT inhibition; ligand-ligand; inhibitory; PMID 12775774
SFRP5 (Secreted frizzled-related protein 5): listed by CellPhoneDB v5; Signaling by WNT inhibition; ligand-ligand; inhibitory; PMID 12775774
TRAF2 (TNF receptor-associated factor 2): listed by NicheNet v1; predicted
WIF1 (Wnt inhibitory factor 1): listed by CellPhoneDB v5; Signaling by WNT inhibition; ligand-ligand; inhibitory; PMID 12775774